LIPK, lipase, family member K (Homo sapiens)
============================================

Lipid-related gene in the LIPID MAPS Proteome Database (LMP006704). Gene ID 643414. UniProt Q5VXJ0.

Synonyms: LIPL2; bA186O14.2
Alternate names: lipase member K; lipase K; lipase-like, ab-hydrolase domain containing 2; lipase-like abhydrolase domain-containing protein 2
Map Location: 10q23.31
EC Number: 3.1.1.-
Function: Plays a highly specific role in the last step of keratinocyte differentiation. May have an essential function in lipid metabolism of the most differentiated epidermal layers.
Similarity: Belongs to the AB hydrolase superfamily. Lipase family.
Subcellular Location: Secreted .
Tissue Specificity: Exclusively expressed in the epidermis within the granular keratinocytes.
GO function: hydrolase activity, acting on ester bonds (IEA)
GO process: lipid catabolic process (IEA)
GO component: extracellular region (IEA)
Domains: Alpha/Beta hydrolase fold; Alpha/beta hydrolase fold-1; Lipase, eukaryotic; Partial AB-hydrolase lipase domain